RPL43A (SGD:S000006247)
GO-CAM causal activity model. Organism: Saccharomyces cerevisiae S288C.

Annotated activities:
- RPL43A acts in cytoplasmic translation [curator inference: PMID 11983894]
- RPL43A has structural constituent of ribosome [curator inference: PMID 11983894]
Other statements:
- RPL43A (part of cytosolic large ribosomal subunit) [direct assay: PMID 11983894]